HsiH2 (hsiH2, PA1661)

Organism: Pseudomonas aeruginosa PAO1
Location: Cytoplasmic Membrane
General function: protein secretion by the type VI secretion system, protein secretion by the type VI secretion system